# ID4 (inhibitor of DNA binding 4)

Organism: Homo sapiens
Source: OmniPath curated transcription factor targets

Targets, with the resources that list them (2):
- BRCA1 (BRCA1 DNA repair associated): CollecTRI, ExTRI, GEREDB, TRRUST; PMID 11136250, 12032322, 16582598, 17016441, 21194482, 24475217
- SOX2 (SRY-box transcription factor 2): CollecTRI, SIGNOR, TRRUST; PMID 21531766, 23613880
